Organism: Salmonella arizonae (strain ATCC BAA-731 / CDC346-86 / RSK2980)

Sub-pathway: (R)-pantoate from 3-methyl-2-oxobutanoate
Step 1 of 2: 3-methyl-2-oxobutanoate hydroxymethyltransferase, gene panB (SARI_02816), UniProt A9MPM1, EC 2.1.2.11
  (6R)-5,10-methylene-5,6,7,8-tetrahydrofolate + 3-methyl-2-oxobutanoate + H2O = 2-dehydropantoate + (6S)-5,6,7,8-tetrahydrofolate [RHEA:11824]
  Cofactors: Mg(2+)
  Location: Cytoplasm
  Evidence for the pathway: by sequence model

Sub-pathway: beta-alanine from L-aspartate
Step 1 of 1: Aspartate 1-decarboxylase, gene panD (SARI_02818), UniProt A9MPM3, EC 4.1.1.11
  L-aspartate + H(+) = beta-alanine + CO2 [RHEA:19497]
  Cofactors: pyruvate
  Location: Cytoplasm
  Function: Catalyzes the pyruvoyl-dependent decarboxylation of aspartate to produce beta-alanine.
  Evidence for the pathway: by sequence model

Sub-pathway: (R)-pantothenate from (R)-pantoate and beta-alanine
Step 1 of 1: Pantothenate synthetase, gene panC (SARI_02817), UniProt A9MPM2, EC 6.3.2.1
  (R)-pantoate + beta-alanine + ATP = (R)-pantothenate + AMP + diphosphate + H(+) [RHEA:10912]
  Location: Cytoplasm
  Function: Catalyzes the condensation of pantoate with beta-alanine in an ATP-dependent reaction via a pantoyl-adenylate intermediate.
  Evidence for the pathway: by sequence model

Pathway: (R)-pantothenate biosynthesis (cofactor biosynthesis) in Salmonella arizonae (strain ATCC BAA-731 / CDC346-86 / RSK2980).
